MNXR193831: reaction in the MetaNetX namespace

Reaction: 2 H(+) + 2 methylarsonate = 2 methylarsonous acid + O2
Mass and charge balanced.
Compounds:
- H(+) (MNXM1; mnx:PROTON), H, charge 1, SMILES [H+]
- methylarsonate (MNXM2131; chebi:33409), CH4AsO3, charge -1, SMILES [H]O[As](=O)([O-])C([H])([H])[H]
- methylarsonous acid (MNXM732490; chebi:17826), CH5AsO2, charge 0, SMILES [H]O[As](O[H])C([H])([H])[H]
- O2 (MNXM735438; chebi:15379), O2, charge 0, SMILES O=O

The same reaction in each source database:
- MetaCyc RXN-22337: 2 methylarsonous acid + dioxygen => 2 methylarsonate + 2 H+
